uridine(20b) in tRNA (cpd42473) in ModelSEED biochemistry

Formed in:
- NAD + 5,6-dihydrouridine(20b) in tRNA <=> NADH + H+ + uridine(20b) in tRNA (rxn53481)
- NADP + 5,6-dihydrouridine(20b) in tRNA <=> NADPH + H+ + uridine(20b) in tRNA (rxn53482)